Level of organisation: Cellular
Cell type: eukaryotic cell
Component: process cell death (GO:0008219), action increased
Upstream events: Reduced levels of BDNF; Glutamate dyshomeostasis; Neuroinflammation; Increased Pro-inflammatory mediators; Increase, Oxidative Stress; Alkylation, Protein; Increase, Mitochondrial dysfunction; Decrease, Adenosine triphosphate pool; Increase, Cytosolic calcium; Increase, Cell membrane depolarization; Increase, Mitochondrial swelling; Proteostasis, impaired; Activation, Caspase 8 pathway; Increased, Intracellular Calcium overload; Increase, DNA strand breaks; decreased, Bcl-2 expression; increased, Bax expression; Increase, Liver steatosis; Increase, Endoplasmic reticulum stress; Activation, caspases
Downstream events: Neuroinflammation; Decrease of synaptogenesis; Tissue resident cell activation; Decrease of neuronal network function; Increase, Hepatic stellate cell activation; N/A, Neurodegeneration; Increased Pro-inflammatory mediators; Decrease, Growth; Necrotic Tissue; Activation, Tissue resident cells (Kuppfer cells); Increase, Cardiac remodelling; Decrease, Cardiac contractility; Hippocampal Physiology, Altered; Intestinal barrier, disruption; Increase, Kupffer cell activation
Taxa (evidence): human (high), human and other cells in culture (high), Rattus norvegicus (high), mouse (high)
Life stages: All life stages
Sex: Unspecific

Name: Increase, Cell injury/death
Key event 55, AOP-Wiki

Part of:
- Chronic binding of antagonist to N-methyl-D-aspartate receptors (NMDARs) during brain development leads to neurodegeneration with impairment in learning and memory in aging (AOP 12, as key event)
- Chronic binding of antagonist to N-methyl-D-aspartate receptors (NMDARs) during brain development induces impairment of learning and memory abilities (AOP 13, as key event)
- Binding of electrophilic chemicals to SH(thiol)-group of proteins and /or to seleno-proteins involved in protection against oxidative stress during brain development leads to impairment of learning and memory (AOP 17, as key event)
- Protein Alkylation leading to Liver Fibrosis (AOP 38, as key event)
- Binding of agonists to ionotropic glutamate receptors in adult brain causes excitotoxicity that mediates neuronal cell death, contributing to learning and memory impairment. (AOP 48, as key event)
- Endocytic lysosomal uptake leading to liver fibrosis (AOP 144, as key event)
- Uncoupling of oxidative phosphorylation leading to growth inhibition via ATP depletion associated cell death (AOP 264, as key event)
- Uncoupling of oxidative phosphorylation leading to growth inhibition via increased cytosolic calcium (AOP 265, as key event)
- Uncoupling of oxidative phosphorylation leading to growth inhibition via decreased Na-K ATPase activity (AOP 266, as key event)
- Uncoupling of oxidative phosphorylation leading to growth inhibition via mitochondrial swelling (AOP 268, as key event)
- Mitochondrial complex inhibition leading to liver injury (AOP 273, as key event)
- IKK complex inhibition leading to liver injury (AOP 278, as key event)
- Acetylcholinesterase Inhibition Leading to Neurodegeneration (AOP 281, as key event)
- Increase in reactive oxygen species leading to growth inhibition via oxidative DNA damage and cell death (AOP 325, as key event)
- Increase in reactive oxygen species leading to growth inhibition via lipid peroxidation and cell death (AOP 331, as key event)
- Increase in reactive oxygen species leading to growth inhibition via protein oxidation and cell death (AOP 333, as key event)
- Dysregulated prolonged Toll Like Receptor 9 (TLR9) activation leading to Multi Organ Failure involving Acute Respiratory Distress Syndrome (ARDS) (AOP 377, as key event)
- Mitochondrial complexes inhibition leading to left ventricular function decrease via increased myocardial oxidative stress (AOP 479, as key event)
- Co-activation of IP3R and RyR leads to reduced IQ and increased socio-economic burden through non-cholinergic mechanisms (AOP 490, as key event)
- AhR activation leading to liver fibrosis (AOP 494, as key event)
- Endocytotic lysosomal uptake leads to intestinal barrier disruption (AOP 530, as key event)
- Excessive reactive oxygen species leading to growth inhibition via protein oxidation and cell injury/death (AOP 596, as key event)
- Excessive reactive oxygen species leading to growth inhibition via fatty acid oxidation and cell injury/death (AOP 599, as key event)
- Increased 11β-Hydroxysteroid dehydrogenase type 1 activity leading to MASLD progression via insulin resistance-associated mitochondrial dysfunction (AOP 624, as key event)
- Increased 11β-Hydroxysteroid dehydrogenase type 1 activity leading to MASLD progression via insulin resistance-associated oxidative stress (AOP 625, as key event)
- Increased 11β-Hydroxysteroid dehydrogenase type 1 activity leading to MASLD progression via insulin resistance-associated endoplasmic reticulum stress (AOP 626, as key event)
- Increased 11β-Hydroxysteroid dehydrogenase type 1 activity leading to MASLD progression via lipogenesis-associated mitochondrial dysfunction (AOP 627, as key event)
- Increased 11β-Hydroxysteroid dehydrogenase type 1 activity leading to MASLD progression via lipogenesis-associated oxidative stress (AOP 628, as key event)
- Increased 11β-Hydroxysteroid dehydrogenase type 1 activity leading to MASLD progression via lipogenesis-associated endoplasmic reticulum stress (AOP 629, as key event)
- ROS formation leading to growth inhibition modulated by the Keap1–Nrf2 antioxidant response (AOP 647, as key event)

How it works:
Two types of cell death can be distinguished by morphological features, although it is likely that these are two ends of a spectrum with possible intermediate forms. Apoptosis involves shrinkage, nuclear disassembly, and fragmentation of the cell into discrete bodies with intact plasma membranes. These are rapidly phagocytosed by neighbouring cells. An important feature of apoptosis is the requirement for adenosine triphosphate (ATP) to initiate the execution phase. In contrast, necrotic cell death is characterized by cell swelling and lysis. This is usually a consequence of profound loss of mitochondrial function and resultant ATP depletion, leading to loss of ion homeostasis, including volume regulation, and increased intracellular Ca2+. The latter activates a number of nonspecific hydrolases (i.e., proteases, nucleases, and phospholipases) as well as calcium dependent kinases. Activation of calpain I, the Ca2+-dependent cysteine protease cleaves the death-promoting Bcl-2 family members Bid and Bax which translocate to mitochondrial membranes, resulting in release of truncated apoptosis-inducing factor (tAIF), cytochrome c and endonuclease in the case of Bid and cytocrome c in the case of Bax. tAIF translocates to cell nuclei, and together with cyclophilin A and phosphorylated histone H2AX (γH2AX) is responsible for DNA cleavage, a feature of programmed necrosis. Activated calpain I has also been shown to cleave the plasma membrane Na+–Ca2+ exchanger, which leads to build-up of intracellular Ca2+, which is the source of additional increased intracellular Ca2+. Cytochrome c in cellular apoptosis is a component of the apoptosome.
DNA damage activates nuclear poly(ADP-ribose) polymerase-1(PARP-1), a DNA repair enzyme. PARP-1 forms poly(ADP-ribose) polymers, to repair DNA, but when DNA damage is extensive, PAR accumulates, exits cell nuclei and travels to mitochondrial membranes, where it, like calpain I, is involved in AIF release from mitochondria. A fundamental distinction between necrosis and apoptosis is the loss of plasma membrane integrity; this is integral to the former but not the latter. As a consequence, lytic release of cellular constituents promotes a local inflammatory reaction, whereas the rapid removal of apoptotic bodies minimizes such a reaction. The distinction between the two modes of death is easily accomplished in vitro but not in vivo. Thus, although claims that certain drugs induce apoptosis have been made, these are relatively unconvincing. DNA fragmentation can occur in necrosis, leading to positive TUNEL staining (see explanation below). Conversely, when apoptosis is massive, it can exceed the capacity for rapid phagocytosis, resulting in the eventual appearance of secondary necrosis.
Two alternative pathways - either extrinsic (receptor-mediated) or intrinsic (mitochondria-mediated) - lead to apoptotic cell death. The initiation of cell death begins either at the plasma membrane with the binding of TNF or FasL to their cognate receptors or within the cell. The latter is due to the occurrence of intracellular stress in the form of biochemical events such as oxidative stress, redox changes, covalent binding, lipid peroxidation, and consequent functional effects on mitochondria, endoplasmic reticulum, microtubules, cytoskeleton, or DNA. The intrinsic mitochondrial pathway involves the initiator, caspase-9, which, when activated, forms an “apoptosome” in the cytosol, together with cytochrome c, which translocates from mitochondria, Apaf-1 and dATP. The apoptosome activates caspase-3, the central effector caspase, which in turn activates downstream factors that are responsible for the apoptotic death of a cell (Fujikawa, 2015). Intracellular stress either directly affects mitochondria or can lead to effects on other organelles, which then send signals to the mitochondria to recruit participation in the death process (Fujikawa, 2015; Malhi et al., 2010). Constitutively expressed nitric oxide synthase (nNOS) is a Ca2+-dependent cytosolic enzyme that forms nitric oxide (NO) from L-arginine, and NO reacts with the free radical such as superoxide (O2−) to form the very toxic free radical peroxynitrite (ONOO−). Free radicals such as ONOO−, O2 − and hydroxyl radical (OH−) damage cellular membranes and intracellular proteins, enzymes and DNA (Fujikawa, 2015; Malhi et al., 2010; Kaplowitz, 2002; Kroemer et al., 2009).

How it is measured or detected:
Necrosis:
Lactate dehydrogenase (LDH) is a soluble cytoplasmic enzyme that is present in almost all cells and is released into extracellular space when the plasma membrane is damaged. To detect the leakage of LDH into cell culture medium, a tetrazolium salt is used in this assay. In the first step, LDH produces reduced nicotinamide adenine dinucleotide (NADH) when it catalyzes the oxidation of lactate to pyruvate. In the second step, a tetrazolium salt is converted to a colored formazan product using newly synthesized NADH in the presence of an electron acceptor. The amount of formazan product can be colorimetrically quantified by standard spectroscopy. Because of the linearity of the assay, it can be used to enumerate the percentage of necrotic cells in a sample (Chan et al., 2013).
The MTT assay is a colorimetric assay for assessing cell viability. NAD(P)H-dependent cellular oxidoreductase enzymes may reflect the number of viable cells present. These enzymes are capable of reducing the tetrazolium dye MTT 3-(4,5-dimethylthiazol-2-yl)-2,5-diphenyltetrazolium bromide to its insoluble formazan, which has a purple color. Other closely related tetrazolium dyes include XTT, MTS and the WSTs. Tetrazolium dye assays can also be used to measure cytotoxicity (loss of viable cells) or cytostatic activity (shift from proliferation to quiescence) of potential medicinal agents and toxic materials. MTT assays are usually done in the dark since the MTT reagent is sensitive to light (Berridgeet al.,2005).
Propidium iodide (PI) is an intercalating agent and a fluorescent molecule used to stain necrotic cells. It is cell membrane impermeant so it stains only those cells where the cell membrane is destroyed. When PI is bound to nucleic acids, the fluorescence excitation maximum is 535 nm and the emission maximum is 617 nm (Moore et al.,1998)
Alamar Blue (resazurin) is a fluorescent dye. The oxidized blue non fluorescent Alamar blue is reduced to a pink fluorescent dye in the medium by cell activity (O'Brien et al., 2000) (12).
Neutral red uptake, which is based on the ability of viable cells to incorporate and bind the supravital dye neutral red in lysosomes (Repetto et al., 2008)(13). Moreover, quantification of ATP, signaling the presence of metabolically active cells, can be performed (CellTiter-Glo; Promega).
ATP assay: Quantification of ATP, signaling the presence of metabolically active cells (CellTiter-Glo; Promega).
Apoptosis:
TUNEL is a common method for detecting DNA fragmentation that results from apoptotic signalling cascades. The assay relies on the presence of nicks in the DNA which can be identified by terminal deoxynucleotidyl transferase or TdT, an enzyme that will catalyze the addition of dUTPs that are secondarily labeled with a marker. It may also label cells that have suffered severe DNA damage.
Caspase activity assays measured by fluorescence. During apoptosis, mainly caspase-3 and -7 cleave PARP to yield an 85 kDa and a 25 kDa fragment. PARP cleavage is considered to be one of the classical characteristics of apoptosis. Antibodies to the 85 kDa fragment of cleaved PARP or to caspase-3 both serve as markers for apoptotic cells that can be monitored using immunofluorescence (Li, Peng et al., 2004).
Hoechst 33342 staining: Hoechst dyes are cell-permeable and bind to DNA in live or fixed cells. Therefore, these stains are often called supravital, which means that cells survive a treatment with these compounds. The stained, condensed or fragmented DNA is a marker of apoptosis (Loo, 2002; Kubbies and Rabinovitch, 1983).
Acridine Orange/Ethidium Bromide staining is used to visualize nuclear changes and apoptotic body formation that are characteristic of apoptosis. Cells are viewed under a fluorescence microscope and counted to quantify apoptosis.
Update - non-endorsed (by You Song, 02/09/2026)
ToxCast/Tox21 assays (invitrodb v4.3): APR_HepG2_CellLoss_*; ATG_XTT_Cytotoxicity; LTEA_HepaRG_LDH_cytotoxicity

Taxonomic applicability:
Cell death is an universal event occurring in cells of any species (Fink and Cookson,2005).

References:
- Fujikawa, D.G. (2015), The role of excitotoxic programmed necrosis in acute brain injury, Comput Struct Biotechnol J, vol. 13, pp. 212-221.
- Malhi, H. et al. (2010), Hepatocyte death: a clear and present danger, Physiol Rev, vol. 90, no. 3, pp. 1165-1194.
- Kaplowitz, N. (2002), Biochemical and Cellular Mechanisms of Toxic Liver Injury, Semin Liver Dis, vol. 22, no. 2, http://www.medscape.com/viewarticle/433631 (accessed on 20 January 2016).
- Kroemer, G. et al., (2009), Classification of cell death: recommendations of the Nomenclature Committee on Cell Death, Cell Death Differ, vol. 16, no. 1, pp. 3-11.
- Chan, F.K., K. Moriwaki and M.J. De Rosa (2013), Detection of necrosis by release of lactate dehydrogenase (LDH) activity, Methods Mol Biol, vol. 979, pp. 65–70.
- Berridge, M.V., P.M. Herst and A.S. Tan (2005), Tetrazolium dyes as tools in cell biology: new insights into their cellular reduction. Biotechnology Annual Review, vol. 11, pp 127-152.
- Moore, A, et al.(1998), Simultaneous measurement of cell cycle and apoptotic cell death,Methods Cell Biol, vol. 57, pp. 265–278.
- Li, Peng et al. (2004), Mitochondrial activation of apoptosis, Cell, vol. 116, no. 2 Suppl,pp. S57-59, 2 p following S59.
- Loo, D.T. (2002), TUNEL Assay an overview of techniques, Methods in Molecular Biology, vol. 203: In Situ Detection of DNA Damage, chapter 2, Didenko VV (ed.), Humana Press Inc.
- Kubbies, M. and P.S. Rabinovitch (1983), Flow cytometric analysis of factors which influence the BrdUrd-Hoechst quenching effect in cultivated human fibroblasts and lymphocytes, Cytometry, vol. 3, no. 4, pp. 276–281.
- Fink, S.L. and B.T. Cookson (2005), Apoptosis, pyroptosis, and necrosis: mechanistic description of dead and dying eukaryotic cells, Infect Immun, vol. 73, no. 4, pp.1907-1916.
- O'Brien J, Wilson I, Orton T, Pognan F. 2000. Investigation of the Alamar Blue (resazurin) fluorescent dye for the assessment of mammalian cell cytotoxicity. European journal of biochemistry / FEBS 267(17): 5421-5426.
- Repetto G, del Peso A, Zurita JL. 2008. Neutral red uptake assay for the estimation of cell viability/cytotoxicity. Nature protocols 3(7): 1125-1131.